Tetrahydrofolate interconversion in Metamycoplasma arthritidis (strain 158L3-1) (Mycoplasma arthritidis)

Class: One-carbon metabolism

Member: Bifunctional protein FolD, gene folD (MARTH_orf383), UniProt B3PMJ8, EC 1.5.1.5, 3.5.4.9
  (6R)-5,10-methylene-5,6,7,8-tetrahydrofolate + NADP(+) = (6R)-5,10-methenyltetrahydrofolate + NADPH [RHEA:22812]
  (6R)-5,10-methenyltetrahydrofolate + H2O = (6R)-10-formyltetrahydrofolate + H(+) [RHEA:23700]
  Evidence for the pathway: by sequence model
Member: Serine hydroxymethyltransferase, gene glyA (MARTH_orf743), UniProt B3PN94, EC 2.1.2.1
  (6R)-5,10-methylene-5,6,7,8-tetrahydrofolate + glycine + H2O = (6S)-5,6,7,8-tetrahydrofolate + L-serine [RHEA:15481]
  Cofactors: pyridoxal 5'-phosphate
  Location: Cytoplasm
  Evidence for the pathway: by sequence model
